Hydrogen Peroxide (part 3 of 11)
Rattus norvegicus, Comparative Toxicogenomics Database, MeSH D006861

- Acetylcysteine inhibits the reaction [Hydrogen Peroxide results in decreased expression of FOXO3 protein] (PMID 30104959)
- SHC1 protein affects the reaction [Hydrogen Peroxide results in increased phosphorylation of FOXO3 protein] (PMID 19168439)
- trilobatin inhibits the reaction [Hydrogen Peroxide results in decreased expression of FOXO3 protein] (PMID 30104959)
- Hyaluronic Acid analog inhibits the reaction [Hydrogen Peroxide results in decreased expression of FSCN1 protein] (PMID 23178681)
- [Hyaluronic Acid analog co-treated with Hydrogen Peroxide] results in increased expression of FUBP1 protein (PMID 23178681)
- Nitric Oxide inhibits the reaction [Hydrogen Peroxide results in decreased expression of GATA5 mRNA] (PMID 25726415)
- Nitric Oxide inhibits the reaction [Hydrogen Peroxide results in decreased expression of GATA5 protein] (PMID 25726415)
- Hydrogen Peroxide affects the reaction [[beta-glycerophosphoric acid co-treated with Ascorbic Acid co-treated with Dexamethasone] affects the expression of GCLC mRNA] (PMID 27028516)
- notoginsenoside R1 promotes the reaction [Hydrogen Peroxide results in increased expression of GCLC protein] (PMID 24437944)
- Quercetin affects the reaction [Hydrogen Peroxide affects the reaction [[beta-glycerophosphoric acid co-treated with Ascorbic Acid co-treated with Dexamethasone] affects the expression of GCLC mRNA]] (PMID 27028516)
- Hyaluronic Acid analog inhibits the reaction [Hydrogen Peroxide results in decreased expression of GDI1 protein] (PMID 23178681)
- beta Carotene inhibits the reaction [Hydrogen Peroxide results in decreased expression of GJA1 mRNA] (PMID 27154496)
- beta Carotene inhibits the reaction [Hydrogen Peroxide results in increased phosphorylation of GJA1 protein] (PMID 27154496)
- capsanthin inhibits the reaction [Hydrogen Peroxide results in decreased expression of GJA1 mRNA] (PMID 27154496)
- capsanthin inhibits the reaction [Hydrogen Peroxide results in increased phosphorylation of GJA1 protein] (PMID 27154496)
- Plant Extracts inhibits the reaction [Hydrogen Peroxide results in decreased expression of GJA1 mRNA] (PMID 27154496)
- Plant Extracts inhibits the reaction [Hydrogen Peroxide results in increased phosphorylation of GJA1 protein] (PMID 27154496)
- Resveratrol inhibits the reaction [Hydrogen Peroxide results in increased phosphorylation of GJA1 protein] (PMID 19720069)
- hyperoside promotes the reaction [Hydrogen Peroxide results in increased expression of GLI1 mRNA] (PMID 31326407)
- hyperoside promotes the reaction [Hydrogen Peroxide results in increased expression of GLI1 protein] (PMID 31326407)
- Hyaluronic Acid analog inhibits the reaction [Hydrogen Peroxide results in decreased expression of GLRX3 protein] (PMID 23178681)
- Hyaluronic Acid analog inhibits the reaction [Hydrogen Peroxide results in decreased expression of GNB1 protein] (PMID 23178681)
- Hyaluronic Acid analog inhibits the reaction [Hydrogen Peroxide results in decreased expression of GNB2 protein] (PMID 23178681)
- argan oil inhibits the reaction [Hydrogen Peroxide results in increased expression of GPT protein] (PMID 29463041)
- [Clove Oil co-treated with argan oil] inhibits the reaction [Hydrogen Peroxide results in increased expression of GPT protein] (PMID 29463041)
- Acetylcysteine inhibits the reaction [Hydrogen Peroxide results in decreased expression of GPX1 protein] (PMID 30104959)
- [Iron co-treated with Hydrogen Peroxide] results in decreased expression of and results in decreased activity of GPX1 protein (PMID 17280487)
- Sodium Selenite inhibits the reaction [Hydrogen Peroxide results in decreased expression of GPX1 protein] (PMID 28544404)
- trilobatin inhibits the reaction [Hydrogen Peroxide results in decreased expression of GPX1 protein] (PMID 30104959)
- [Vitamin E co-treated with Folic Acid] inhibits the reaction [Hydrogen Peroxide results in decreased activity of GPX1 protein] (PMID 28849685)
- GRN protein results in decreased susceptibility to Hydrogen Peroxide (PMID 21820214)
- 2-(4-morpholinyl)-8-phenyl-4H-1-benzopyran-4-one inhibits the reaction [5-aminoisoquinolinone inhibits the reaction [Hydrogen Peroxide results in decreased phosphorylation of GSK3B protein]] (PMID 23352507)
- 5-aminoisoquinolinone inhibits the reaction [Hydrogen Peroxide results in decreased phosphorylation of GSK3B protein] (PMID 23352507)
- bellidifolin inhibits the reaction [Hydrogen Peroxide results in increased expression of GSK3B mRNA] (PMID 36518482)
- bellidifolin inhibits the reaction [Hydrogen Peroxide results in increased expression of GSK3B protein] (PMID 36518482)
- PLK2 protein promotes the reaction [Hydrogen Peroxide results in increased phosphorylation of GSK3B protein] (PMID 34047419)
- torularhodin inhibits the reaction [Hydrogen Peroxide results in increased expression of GSK3B mRNA] (PMID 25975093)
- [Hyaluronic Acid analog co-treated with Hydrogen Peroxide] results in decreased expression of GSN protein (PMID 23178681)
- 5-O-methyl-(E)-resveratrol-3-O-beta-D-apiofuranosyl-(1-6)-beta-D-glucopyranoside inhibits the reaction [Hydrogen Peroxide results in decreased activity of GSR protein] (PMID 15884857)
- 5-O-methyl-(E)-resveratrol 3-O-beta-D-glucopyranoside inhibits the reaction [Hydrogen Peroxide results in decreased activity of GSR protein] (PMID 15884857)
- [Vitamin E co-treated with Folic Acid] inhibits the reaction [Hydrogen Peroxide results in decreased activity of GSR protein] (PMID 28849685)
- Vitamin E inhibits the reaction [Hydrogen Peroxide results in decreased activity of GSR protein] (PMID 28849685)
- GSTA5 protein results in decreased susceptibility to Hydrogen Peroxide (PMID 12076520)
- Hyaluronic Acid analog inhibits the reaction [Hydrogen Peroxide results in decreased expression of GUCY2F protein] (PMID 23178681)
- Ascorbic Acid inhibits the reaction [Hydrogen Peroxide results in decreased hydroxylation of HIF1A protein] (PMID 20881940)
- hongjingtian inhibits the reaction [Hydrogen Peroxide results in increased expression of HIF1A protein] (PMID 39109685)
- rhodioloside inhibits the reaction [Hydrogen Peroxide results in increased expression of HIF1A protein] (PMID 39109685)
- Hyaluronic Acid analog inhibits the reaction [Hydrogen Peroxide results in decreased expression of HMBS protein] (PMID 23178681)
- HSF1 protein inhibits the reaction [Hydrogen Peroxide affects the localization of HMGB1 protein] (PMID 22246807)
- HSF1 protein inhibits the reaction [Hydrogen Peroxide results in increased expression of and results in increased secretion of HMGB1 protein] (PMID 22246807)
- Hydrogen Peroxide results in increased expression of and results in increased secretion of HMGB1 protein (PMID 22246807)
- Acetylcysteine inhibits the reaction [Hydrogen Peroxide results in decreased expression of HMOX1 protein] (PMID 30104959)
- Acetylcysteine inhibits the reaction [Hydrogen Peroxide results in increased expression of HMOX1 protein] (PMID 20020468)
- Antioxidants inhibits the reaction [Hydrogen Peroxide results in increased expression of HMOX1] (PMID 16464909)
- Hydrogen Peroxide affects the reaction [[beta-glycerophosphoric acid co-treated with Ascorbic Acid co-treated with Dexamethasone] affects the expression of HMOX1 mRNA] (PMID 27028516)
- Hydrogen Peroxide affects the reaction [[beta-glycerophosphoric acid co-treated with Ascorbic Acid co-treated with Dexamethasone] affects the expression of HMOX1 protein] (PMID 27028516)
- Hydrogen Peroxide affects the reaction [Quercetin affects the reaction [[beta-glycerophosphoric acid co-treated with Ascorbic Acid co-treated with Dexamethasone] affects the expression of HMOX1 mRNA]] (PMID 27028516)
- Hydrogen Peroxide affects the reaction [Quercetin affects the reaction [[beta-glycerophosphoric acid co-treated with Ascorbic Acid co-treated with Dexamethasone] affects the expression of HMOX1 protein]] (PMID 27028516)
- [Hydrogen Peroxide co-treated with Ammonium Sulfate] promotes the reaction [[Lipopolysaccharides co-treated with IFNG] results in increased expression of HMOX1] (PMID 15035594)
- notoginsenoside R1 promotes the reaction [Hydrogen Peroxide results in increased expression of HMOX1 protein] (PMID 24437944)
- PLK2 protein promotes the reaction [Hydrogen Peroxide results in increased expression of HMOX1 mRNA] (PMID 34047419)
- Quercetin affects the reaction [Hydrogen Peroxide affects the reaction [[beta-glycerophosphoric acid co-treated with Ascorbic Acid co-treated with Dexamethasone] affects the expression of HMOX1 protein]] (PMID 27028516)
- SESN2 protein promotes the reaction [Hydrogen Peroxide results in increased expression of HMOX1 mRNA] (PMID 32275923)
- torularhodin inhibits the reaction [Hydrogen Peroxide results in decreased expression of HMOX1 mRNA] (PMID 25975093)
- trilobatin inhibits the reaction [Hydrogen Peroxide results in decreased expression of HMOX1 protein] (PMID 30104959)
- Tropisetron inhibits the reaction [Hydrogen Peroxide results in decreased expression of HMOX1 protein] (PMID 26286524)
- Hyaluronic Acid analog inhibits the reaction [Hydrogen Peroxide results in decreased expression of HNRNPH1 protein] (PMID 23178681)
- Hyaluronic Acid analog inhibits the reaction [Hydrogen Peroxide results in decreased expression of HSP90AA1 protein] (PMID 23178681)
- Hyaluronic Acid analog inhibits the reaction [Hydrogen Peroxide results in decreased expression of HSP90B1 protein] (PMID 23178681)
- Hyaluronic Acid analog inhibits the reaction [Hydrogen Peroxide results in decreased expression of HSPA5 protein] (PMID 23178681)
- Hyaluronic Acid analog inhibits the reaction [Hydrogen Peroxide results in decreased expression of HSPA8 protein] (PMID 23178681)
- Copper promotes the reaction [IAPP protein results in increased chemical synthesis of Hydrogen Peroxide] (PMID 23793354)
- IAPP protein promotes the reaction [[Copper co-treated with Ascorbic Acid] results in increased abundance of Hydrogen Peroxide] (PMID 23793354)
- IAPP protein results in decreased abundance of Hydrogen Peroxide (PMID 23793354)
- IAPP protein results in increased chemical synthesis of Hydrogen Peroxide (PMID 23793354)
- Hydrogen Peroxide affects the reaction [[beta-glycerophosphoric acid co-treated with Ascorbic Acid co-treated with Dexamethasone] affects the expression of IBSP mRNA] (PMID 27028516)
- Quercetin affects the reaction [Hydrogen Peroxide affects the reaction [[beta-glycerophosphoric acid co-treated with Ascorbic Acid co-treated with Dexamethasone] affects the expression of IBSP mRNA]] (PMID 27028516)
- Acetylcysteine inhibits the reaction [Hydrogen Peroxide results in decreased activity of IDH2 protein] (PMID 30104959)
- Acetylcysteine inhibits the reaction [Hydrogen Peroxide results in decreased expression of IDH2 protein] (PMID 30104959)
- trilobatin inhibits the reaction [Hydrogen Peroxide results in decreased activity of IDH2 protein] (PMID 30104959)
- trilobatin inhibits the reaction [Hydrogen Peroxide results in decreased expression of IDH2 protein] (PMID 30104959)
- Hyaluronic Acid analog inhibits the reaction [Hydrogen Peroxide results in decreased expression of IDO1 protein] (PMID 23178681)
- [hongjingtian co-treated with Hydrogen Peroxide] results in increased phosphorylation of IGF1R protein (PMID 39109685)
- Hydrogen Peroxide inhibits the reaction [INS1 protein results in decreased expression of IGFBP1 mRNA] (PMID 17213664)
- Cannabidiol inhibits the reaction [Hydrogen Peroxide results in increased expression of IL1B protein] (PMID 27430346)
- 3,4-dihydroxyphenylethanol inhibits the reaction [Hydrogen Peroxide results in increased secretion of IL6 protein] (PMID 31332898)
- Cannabidiol inhibits the reaction [Hydrogen Peroxide results in increased expression of IL6 protein] (PMID 27430346)
- Chloroquine inhibits the reaction [3,4-dihydroxyphenylethanol inhibits the reaction [Hydrogen Peroxide results in increased secretion of IL6 protein]] (PMID 31332898)
- Dexmedetomidine inhibits the reaction [Hydrogen Peroxide results in increased expression of IL6 mRNA] (PMID 34121490)
- MIR134 inhibits the reaction [Dexmedetomidine inhibits the reaction [Hydrogen Peroxide results in increased expression of IL6 mRNA]] (PMID 34121490)
- Exenatide inhibits the reaction [Hydrogen Peroxide inhibits the reaction [Glucose results in increased secretion of INS1 protein]] (PMID 27939242)
- Hydrogen Peroxide inhibits the reaction [Glucose results in increased secretion of INS1 protein] (PMID 24349266, 27939242)
- Hydrogen Peroxide inhibits the reaction [INS1 protein results in decreased expression of PCK1 mRNA] (PMID 17213664)
- NFE2L2 protein affects the reaction [Exenatide inhibits the reaction [Hydrogen Peroxide inhibits the reaction [Glucose results in increased secretion of INS1 protein]]] (PMID 27939242)
- Acetylcysteine inhibits the reaction [Hydrogen Peroxide results in increased expression of JUN protein] (PMID 19038359)
- Acetylcysteine inhibits the reaction [Hydrogen Peroxide results in increased expression of JUN protein modified form] (PMID 19038359)
- PPP2CA protein inhibits the reaction [Hydrogen Peroxide results in increased expression of JUN protein] (PMID 19038359)
- PPP2CA protein inhibits the reaction [Hydrogen Peroxide results in increased expression of JUN protein modified form] (PMID 19038359)
- PPP5C protein inhibits the reaction [Hydrogen Peroxide results in increased expression of JUN protein] (PMID 19038359)
- PPP5C protein inhibits the reaction [Hydrogen Peroxide results in increased expression of JUN protein modified form] (PMID 19038359)
- Progesterone promotes the reaction [Hydrogen Peroxide results in increased activity of JUN protein] (PMID 16284289)
- KCNMA1 mRNA affects the susceptibility to Hydrogen Peroxide (PMID 19247476)
- Acetylcysteine inhibits the reaction [Hydrogen Peroxide results in increased expression of KEAP1 protein] (PMID 30104959)
- KEAP1 protein inhibits the reaction [SESN2 protein promotes the reaction [Hydrogen Peroxide affects the localization of and results in increased activity of NFE2L2 protein]] (PMID 32275923)
- SESN2 protein promotes the reaction [Hydrogen Peroxide results in decreased expression of KEAP1 protein] (PMID 32275923)
- torularhodin inhibits the reaction [Hydrogen Peroxide results in increased expression of KEAP1 mRNA] (PMID 25975093)
- trilobatin inhibits the reaction [Hydrogen Peroxide results in increased expression of KEAP1 protein] (PMID 30104959)
- Hyaluronic Acid analog inhibits the reaction [Hydrogen Peroxide results in decreased expression of KRT10 protein] (PMID 23178681)
- Hyaluronic Acid analog inhibits the reaction [Hydrogen Peroxide results in decreased expression of LDHB protein] (PMID 23178681)
- Hyaluronic Acid analog affects the reaction [Hydrogen Peroxide results in decreased expression of LGALS1 protein] (PMID 23178681)
- Hydrogen Peroxide inhibits the reaction [Allylamine results in increased expression of LINE mRNA] (PMID 15910882)
- Hyaluronic Acid analog inhibits the reaction [Hydrogen Peroxide results in decreased expression of LMNA protein] (PMID 23178681)
- Hyaluronic Acid analog inhibits the reaction [Hydrogen Peroxide results in decreased expression of LRPAP1 protein] (PMID 23178681)
- bafilomycin A1 inhibits the reaction [olaparib inhibits the reaction [Hydrogen Peroxide results in increased lipidation of MAP1LC3B protein]] (PMID 36639873)
- olaparib inhibits the reaction [Hydrogen Peroxide results in increased lipidation of MAP1LC3B protein] (PMID 36639873)
- 2-(2-amino-3-methoxyphenyl)-4H-1-benzopyran-4-one inhibits the reaction [Hydrogen Peroxide results in increased phosphorylation of MAPK1 protein] (PMID 16647178)
- 3,5-dicaffeoylquinic acid methyl ester inhibits the reaction [Hydrogen Peroxide results in increased phosphorylation of MAPK1 protein] (PMID 25451577)
- 3-thiomethyl-5,6-(dimethoxyphenyl)-1,2,4-triazine inhibits the reaction [Hydrogen Peroxide results in increased phosphorylation of MAPK1 protein] (PMID 22542758)
- Acetylcysteine inhibits the reaction [Hydrogen Peroxide results in increased expression of MAPK1 protein] (PMID 15228596)
- Acetylcysteine inhibits the reaction [Hydrogen Peroxide results in increased phosphorylation of MAPK1 protein] (PMID 19038359)
- AG 1879 inhibits the reaction [Hydrogen Peroxide results in increased activity of MAPK1 protein] (PMID 15574683)
- beta Carotene inhibits the reaction [Hydrogen Peroxide results in increased phosphorylation of MAPK1 protein] (PMID 27154496)
- calycopterin results in decreased susceptibility to [Hydrogen Peroxide results in increased phosphorylation of MAPK1 protein] (PMID 22081883)
- capsanthin inhibits the reaction [Hydrogen Peroxide results in increased phosphorylation of MAPK1 protein] (PMID 27154496)
- Cycloheximide promotes the reaction [[sodium arsenite co-treated with Hydrogen Peroxide] results in increased phosphorylation of MAPK1 protein] (PMID 12472888)
- [hongjingtian co-treated with Hydrogen Peroxide] results in increased phosphorylation of MAPK1 protein (PMID 39109685)
- [Hydrogen Peroxide co-treated with Quercetin] results in increased phosphorylation of MAPK1 protein (PMID 17045724)
- [Hydrogen Peroxide co-treated with Tretinoin] results in increased phosphorylation of MAPK1 protein (PMID 25203460)
- Hydrogen Peroxide promotes the reaction [Glucose results in increased expression of MAPK1 protein modified form] (PMID 20860660)
- Hydrogen Peroxide results in increased phosphorylation of and results in increased activity of MAPK1 protein (PMID 10972672, 18204935, 19386027)
- marimastat inhibits the reaction [Hydrogen Peroxide results in increased activity of MAPK1 protein] (PMID 15574683)
- Mn(III) 5,10,15,20-tetrakis(N-methylpyridinium-2-yl)porphyrin inhibits the reaction [Hydrogen Peroxide results in increased phosphorylation of MAPK1 protein] (PMID 11880281)
- N-(2(R)-2-(hydroxamidocarbonylmethyl)-4-methylpentanoyl)-L-tryptophan methylamide inhibits the reaction [Hydrogen Peroxide results in increased activity of MAPK1 protein] (PMID 15574683)
- PBK protein inhibits the reaction [Hydrogen Peroxide results in decreased phosphorylation of MAPK1 protein] (PMID 25065601)
- Plant Extracts inhibits the reaction [Hydrogen Peroxide results in increased phosphorylation of MAPK1 protein] (PMID 27154496)
- PPP2CA protein inhibits the reaction [Hydrogen Peroxide results in increased phosphorylation of MAPK1 protein] (PMID 19038359)
- PPP5C protein inhibits the reaction [Hydrogen Peroxide results in increased phosphorylation of MAPK1 protein] (PMID 19038359)
- Progesterone promotes the reaction [Hydrogen Peroxide results in increased phosphorylation of MAPK1 protein] (PMID 16284289)
- Quercetin inhibits the reaction [[Hydrogen Peroxide co-treated with Tretinoin] results in increased phosphorylation of MAPK1 protein] (PMID 25203460)
- Quercetin inhibits the reaction [Hydrogen Peroxide results in increased phosphorylation of and results in increased activity of MAPK1 protein] (PMID 10972672)
- Resveratrol inhibits the reaction [Hydrogen Peroxide results in increased activity of MAPK1 protein] (PMID 18835240)
- Resveratrol inhibits the reaction [Hydrogen Peroxide results in increased phosphorylation of MAPK1 protein] (PMID 19720069)
- [rhodioloside co-treated with Hydrogen Peroxide] results in increased phosphorylation of MAPK1 protein (PMID 39109685)
- RLN2 protein promotes the reaction [Hydrogen Peroxide results in increased phosphorylation of MAPK1 protein] (PMID 17204550)
- RTKI cpd inhibits the reaction [Hydrogen Peroxide results in increased activity of MAPK1 protein] (PMID 15574683)
- [sodium arsenite co-treated with Hydrogen Peroxide] results in increased phosphorylation of MAPK1 protein (PMID 12472888)
- U 0126 inhibits the reaction [Hydrogen Peroxide results in increased activity of MAPK1 protein] (PMID 12513686)
- U 0126 inhibits the reaction [Hydrogen Peroxide results in increased phosphorylation of MAPK1 protein] (PMID 19038359)
- AG 1879 inhibits the reaction [Hydrogen Peroxide results in increased activity of MAPK10 protein] (PMID 15574683)
- Hydrogen Peroxide results in increased phosphorylation of and results in increased activity of MAPK10 protein (PMID 19386027)
- N-(2(R)-2-(hydroxamidocarbonylmethyl)-4-methylpentanoyl)-L-tryptophan methylamide inhibits the reaction [Hydrogen Peroxide results in increased activity of MAPK10 protein] (PMID 15574683)
- Progesterone promotes the reaction [Hydrogen Peroxide results in increased phosphorylation of MAPK14 protein] (PMID 16284289)
- SB 203580 inhibits the reaction [Hydrogen Peroxide results in increased activity of MAPK14 protein] (PMID 8971075)
- 2-(2-amino-3-methoxyphenyl)-4H-1-benzopyran-4-one inhibits the reaction [Hydrogen Peroxide results in increased phosphorylation of MAPK3 protein] (PMID 16647178)
- 3,5-dicaffeoylquinic acid methyl ester inhibits the reaction [Hydrogen Peroxide results in increased phosphorylation of MAPK3 protein] (PMID 25451577)
- Acetylcysteine inhibits the reaction [Hydrogen Peroxide results in increased expression of MAPK3 protein] (PMID 15228596)
- Acetylcysteine inhibits the reaction [Hydrogen Peroxide results in increased expression of MAPK3 protein modified form] (PMID 19038359)
- AG 1879 inhibits the reaction [Hydrogen Peroxide results in increased activity of MAPK3 protein] (PMID 15574683)
- beta Carotene inhibits the reaction [Hydrogen Peroxide results in increased phosphorylation of MAPK3 protein] (PMID 27154496)
- calycopterin results in decreased susceptibility to [Hydrogen Peroxide results in increased phosphorylation of MAPK3 protein] (PMID 22081883)
- capsanthin inhibits the reaction [Hydrogen Peroxide results in increased phosphorylation of MAPK3 protein] (PMID 27154496)
- Cycloheximide promotes the reaction [sodium arsenite promotes the reaction [Hydrogen Peroxide results in increased phosphorylation of MAPK3 protein]] (PMID 12472888)
- [hongjingtian co-treated with Hydrogen Peroxide] results in increased phosphorylation of MAPK3 protein (PMID 39109685)
- [Hydrogen Peroxide co-treated with Quercetin] results in increased phosphorylation of MAPK3 protein (PMID 17045724)
- [Hydrogen Peroxide co-treated with Tretinoin] results in increased phosphorylation of MAPK3 protein (PMID 25203460)
- Hydrogen Peroxide promotes the reaction [Glucose results in increased expression of MAPK3 protein modified form] (PMID 20860660)
- Hydrogen Peroxide results in increased phosphorylation of and results in increased activity of MAPK3 protein (PMID 10972672, 18204935, 19386027)
- marimastat inhibits the reaction [Hydrogen Peroxide results in increased activity of MAPK3 protein] (PMID 15574683)
- Mn(III) 5,10,15,20-tetrakis(N-methylpyridinium-2-yl)porphyrin inhibits the reaction [Hydrogen Peroxide results in increased phosphorylation of MAPK3 protein] (PMID 11880281)
- N-(2(R)-2-(hydroxamidocarbonylmethyl)-4-methylpentanoyl)-L-tryptophan methylamide inhibits the reaction [Hydrogen Peroxide results in increased activity of MAPK3 protein] (PMID 15574683)
- PBK protein inhibits the reaction [Hydrogen Peroxide results in decreased phosphorylation of MAPK3 protein] (PMID 25065601)
- Plant Extracts inhibits the reaction [Hydrogen Peroxide results in increased phosphorylation of MAPK3 protein] (PMID 27154496)
- PPP2CA protein inhibits the reaction [Hydrogen Peroxide results in increased expression of MAPK3 protein modified form] (PMID 19038359)
- PPP5C protein inhibits the reaction [Hydrogen Peroxide results in increased expression of MAPK3 protein modified form] (PMID 19038359)
- Progesterone promotes the reaction [Hydrogen Peroxide results in increased phosphorylation of MAPK3 protein] (PMID 16284289)
- Quercetin inhibits the reaction [[Hydrogen Peroxide co-treated with Tretinoin] results in increased phosphorylation of MAPK3 protein] (PMID 25203460)
- Quercetin inhibits the reaction [Hydrogen Peroxide results in increased phosphorylation of and results in increased activity of MAPK3 protein] (PMID 10972672)
- Resveratrol inhibits the reaction [Hydrogen Peroxide results in increased activity of MAPK3 protein] (PMID 18835240)
- Resveratrol inhibits the reaction [Hydrogen Peroxide results in increased phosphorylation of MAPK3 protein] (PMID 19720069)
- [rhodioloside co-treated with Hydrogen Peroxide] results in increased phosphorylation of MAPK3 protein (PMID 39109685)
- RLN2 protein promotes the reaction [Hydrogen Peroxide results in increased phosphorylation of MAPK3 protein] (PMID 17204550)
- RTKI cpd inhibits the reaction [Hydrogen Peroxide results in increased activity of MAPK3 protein] (PMID 15574683)
- sodium arsenite promotes the reaction [Hydrogen Peroxide results in increased phosphorylation of MAPK3 protein] (PMID 12472888)
- U 0126 inhibits the reaction [Hydrogen Peroxide results in increased activity of MAPK3 protein] (PMID 12513686)
- U 0126 inhibits the reaction [Hydrogen Peroxide results in increased expression of MAPK3 protein modified form] (PMID 19038359)
- 2-(4-((dimethylamino)methyl)benzylidene)-5,6-dimethoxy-2,3-dihydroinden-1-one inhibits the reaction [Hydrogen Peroxide results in decreased phosphorylation of MAPK8 protein] (PMID 19345205)
- 3-methylquercetin inhibits the reaction [Hydrogen Peroxide results in increased phosphorylation of MAPK8 protein] (PMID 19222219)
- AG 1879 inhibits the reaction [Hydrogen Peroxide results in increased activity of MAPK8 protein] (PMID 15574683)
- Donepezil inhibits the reaction [Hydrogen Peroxide results in decreased phosphorylation of MAPK8 protein] (PMID 19345205)
- hesperetin inhibits the reaction [Hydrogen Peroxide results in increased phosphorylation of MAPK8 protein] (PMID 19222219)
- Hydrogen Peroxide results in increased phosphorylation of and results in increased activity of MAPK8 protein (PMID 11562448, 19386027)
- isosakuranetin inhibits the reaction [Hydrogen Peroxide results in increased phosphorylation of MAPK8 protein] (PMID 19222219)
- marimastat inhibits the reaction [Hydrogen Peroxide results in increased activity of MAPK8 protein] (PMID 15574683)
- N-(2(R)-2-(hydroxamidocarbonylmethyl)-4-methylpentanoyl)-L-tryptophan methylamide inhibits the reaction [Hydrogen Peroxide results in increased activity of MAPK8 protein] (PMID 15574683)
- PPP2CA protein inhibits the reaction [Hydrogen Peroxide results in increased phosphorylation of MAPK8 protein] (PMID 19038359)
- PPP5C protein inhibits the reaction [Hydrogen Peroxide results in increased phosphorylation of MAPK8 protein] (PMID 19038359)
- Pramipexole inhibits the reaction [Hydrogen Peroxide results in increased phosphorylation of MAPK8 protein] (PMID 16362428)
- Progesterone promotes the reaction [Hydrogen Peroxide results in increased phosphorylation of MAPK8 protein] (PMID 16284289)
- pyrazolanthrone inhibits the reaction [Hydrogen Peroxide results in increased phosphorylation of MAPK8 protein] (PMID 19038359)
- RTKI cpd inhibits the reaction [Hydrogen Peroxide results in increased activity of MAPK8 protein] (PMID 15574683)
- 2-(4-((dimethylamino)methyl)benzylidene)-5,6-dimethoxy-2,3-dihydroinden-1-one inhibits the reaction [Hydrogen Peroxide results in decreased phosphorylation of MAPK9 protein] (PMID 19345205)
- AG 1879 inhibits the reaction [Hydrogen Peroxide results in increased activity of MAPK9 protein] (PMID 15574683)
- Donepezil inhibits the reaction [Hydrogen Peroxide results in decreased phosphorylation of MAPK9 protein] (PMID 19345205)
- N-(2(R)-2-(hydroxamidocarbonylmethyl)-4-methylpentanoyl)-L-tryptophan methylamide inhibits the reaction [Hydrogen Peroxide results in increased activity of MAPK9 protein] (PMID 15574683)
